# NLRP5
Organism: Homo sapiens

Complexes listed under this subunit:
OOEP x2, NLRP5 x2, TLE6 x2 [PDB; PDB:8x7w, PDB:8x7v]
KHDC3L-NLRP5-OOEP-TLE6 complex: OOEP, NLRP5, KHDC3L, TLE6 [CORUM; PMID 25542835]